Potassium voltage-gated channel subfamily H member 1 (gene KCNH1, UniProt O95259, HMDBP08142, locus 1q32.2); also called EAG channel 1, Ether-a-go-go potassium channel 1, Voltage-gated potassium channel subunit Kv10.1, h-eag, hEAG1

Organism: Homo sapiens
Location: Membrane; Multi-pass membrane protein
General function: Involved in ion channel activity
Specific function: Pore-forming (alpha) subunit of voltage-gated non- inactivating delayed rectifier potassium channel. Channel properties may be modulated by cAMP and subunit assembly. Mediates IK(NI) current in myoblasts
Domains: PAS (PF00989), cNMP_binding (PF00027), Ion_trans (PF00520)

Associated metabolites
Cyclic AMP; Potassium

Gene Ontology
Component: cell part; membrane
Function: transferase activity; two-component sensor activity; protein histidine kinase activity; voltage-gated potassium channel activity; potassium channel activity; cation channel activity; ion channel activity; protein kinase activity; ion transmembrane transporter activity; substrate-specific transmembrane transporter activity; transmembrane transporter activity; transporter activity; catalytic activity; signal transducer activity; molecular transducer activity; transferase activity, transferring phosphorus-containing groups; kinase activity
Process: regulation of transcription; potassium ion transport; monovalent inorganic cation transport; biological regulation; regulation of biological process; regulation of metabolic process; transmembrane transport; regulation of macromolecule metabolic process; regulation of gene expression; regulation of cellular process; regulation of transcription, dna-dependent; two-component signal transduction system (phosphorelay); signal transmission; signaling process; cation transport; ion transport; transport; establishment of localization; signal transduction

References
PMID 16710414, PMID 9738473, PMID 10523298, PMID 10880439, PMID 11943152